Organism: Haloquadratum walsbyi (strain DSM 16790 / HBSQ001)

Sub-pathway: (S)-dihydroorotate from bicarbonate
Step 2 of 3: Aspartate carbamoyltransferase catalytic subunit, gene pyrB (HQ_1879A), UniProt Q18J05, EC 2.1.3.2
  carbamoyl phosphate + L-aspartate = N-carbamoyl-L-aspartate + phosphate + H(+) [RHEA:20013]
  Function: Catalyzes the condensation of carbamoyl phosphate and aspartate to form carbamoyl aspartate and inorganic phosphate, the committed step in the de novo pyrimidine nucleotide biosynthesis pathway.
  Evidence for the pathway: by sequence model

Sub-pathway: UMP from orotate
Step 1 of 2: Orotate phosphoribosyltransferase, gene pyrE (HQ_3229A), UniProt Q18FD1, EC 2.4.2.10
  orotidine 5'-phosphate + diphosphate = orotate + 5-phospho-alpha-D-ribose 1-diphosphate [RHEA:10380]
  Cofactors: Mg(2+)
  Function: Catalyzes the transfer of a ribosyl phosphate group from 5-phosphoribose 1-diphosphate to orotate, leading to the formation of orotidine monophosphate (OMP).
  Evidence for the pathway: by sequence model

Pathway: UMP biosynthesis via de novo pathway (pyrimidine metabolism) in Haloquadratum walsbyi (strain DSM 16790 / HBSQ001).
